ESRRG: pathway-derived functional interactions
Reactome functional interaction network. Organism: Homo sapiens.

ESRRG is functionally linked, without direction, to [same complex, shared input] MED1, NCOR1, NCOR2.